photorespiration in Acinetobacter baylyi ADP1
Subsystem of OptFlux repository model iAbaylyiV4, a genome-scale metabolic model of Acinetobacter baylyi ADP1. It holds 3 reactions and 6 genes.
The model file names no subsystems; reactions are grouped by the subsystem or pathway that their identifiers have in BiGG, VMH, KEGG or MetaCyc, so a group may be only a fragment of its pathway.

1. glycerate dehydrogenase
   glycerate + nad ⇌ hydroxypyruvate + nadh  (cytosol)
   Genes: ACIAD_RS14845 or ACIAD_RS05980

2. glycerate kinase
   glycerate + atp → 3-phosphoglycerate + adp  (cytosol)
   Genes: ACIAD_RS12860

3. phosphoglycolate phosphatase
   2-phosphoglycolate + h2o → phosphate + glycolate  (cytosol)
   Genes: ACIAD_RS00220 or ACIAD_RS01390 or ACIAD_RS02040